Galactose metabolism in an organism that the file does not name
Subsystem of Published model mus_musculus, a genome-scale metabolic model of an organism that the file does not name. It holds 20 reactions.
The model file names no subsystems; reactions are grouped by the subsystem or pathway that their identifiers have in BiGG, VMH, KEGG or MetaCyc, so a group may be only a fragment of its pathway.

- UDP-glucose ⇌ UDP-D-galactose in the cytosol. UDPglucose 4-epimerase, no gene assigned.
- UDP-D-galactose + alpha-D-Glucose → UDP + Lactose in the cytosol. UDPgalactose:D-glucose 4-beta-D-galactosyltransferase, no gene assigned.
- H2O + Lactose → D-Galactose + alpha-D-Glucose in the cytosol. Lactose galactohydrolase, no gene assigned.
- ATP + D-Galactose → ADP + alpha-D-Galactose 1-phosphate in the cytosol. ATP:D-galactose 1-phosphotransferase, no gene assigned.
- UDP-glucose + alpha-D-Galactose 1-phosphate ⇌ UDP-D-galactose + alpha-D-Glucose 1-phosphate in the cytosol. UDPglucose:alpha-D-galactose-1-phosphate uridylyltransferase, no gene assigned.
- D-Galactose ⇌ NADH + Galactitol in the cytosol. D-Galactose:NAD+ 1-oxidoreductase, no gene assigned.
- D-Galactose ⇌ NADPH + Galactitol in the cytosol. D-Galactose:NADP+ 1-oxidoreductase, no gene assigned.
- H2O + 3-beta-D-Galactosyl-sn-glycerol ⇌ Glycerol + D-Galactose in the cytosol. Galactosylglycerol galactohydrolase, no gene assigned.
- H2O + 1-alpha-D-Galactosyl-myo-inositol ⇌ D-Galactose + myo-Inositol in the cytosol. 1-alpha-D-Galactosyl-myo-inositol galactohydrolase, no gene assigned.
- H2O + Epimelibiose ⇌ D-Galactose + D-Mannose in the cytosol. Epimelibiose galactohydrolase, no gene assigned.
- H2O + Melibiitol ⇌ D-Galactose + D-Sorbitol in the cytosol. Melibiitol galactohydrolase, no gene assigned.
- H2O → D-Galactose in the cytosol. Galactan galactohydrolase, no gene assigned.
- ATP + D-Tagatose 6-phosphate → ADP + D-Tagatose 1,6-bisphosphate in the cytosol. ATP:D-tagatose-6-phosphate 1-phosphotransferase, no gene assigned.
- CTP + D-Tagatose 6-phosphate → CDP + D-Tagatose 1,6-bisphosphate in the cytosol. CTP:D-Tagatose 6-phosphate 1-phosphotransferase, no gene assigned.
- UTP + D-Tagatose 6-phosphate → UDP + D-Tagatose 1,6-bisphosphate in the cytosol. UTP:D-Tagatose 6-phosphate 1-phosphotransferase, no gene assigned.
- ITP + D-Tagatose 6-phosphate → IDP + D-Tagatose 1,6-bisphosphate in the cytosol. ITP:D-Tagatose 6-phosphate 1-phosphotransferase, no gene assigned.
- H2O + Stachyose → D-Galactose + Raffinose in the cytosol. a-galactosidase (stachyose), no gene assigned.
- H2O + Raffinose → Sucrose + D-Galactose in the cytosol. Raffinose galactohydrolase, no gene assigned.
- H2O + D-Gal alpha 1->6D-Gal alpha 1->6D-Glucose → D-Galactose + Melibiose in the cytosol. rxn03838, no gene assigned.
- H2O + Melibiose → D-Galactose + alpha-D-Glucose in the cytosol. alpha-D-Glucoside glucohydrolase;, no gene assigned.